Organism: Arabidopsis thaliana
Source: AraCyc PMN 17

Reactions in order:
1. GDP-α-D-mannose => GDP-β-L-gulose (EC 5.1.3.18)
   no enzyme is linked to this step in the database
2. GDP-β-L-gulose + phosphate => H+ + β-L-gulose 1-phosphate + GDP (EC 2.7.7)
   no enzyme is linked to this step in the database
3. β-L-gulose 1-phosphate + H2O => L-gulopyranose + phosphate (EC 3.1.3)
   no enzyme is linked to this step in the database
4. L-gulopyranose + NAD+ => L-gulono-1,4-lactone + NADH + H+ (EC 1.1.1)
   no enzyme is linked to this step in the database
5. L-gulono-1,4-lactone + 2 oxidized c-type cytochrome => L-ascorbate + 2 reduced c-type cytochrome + 3 H+ (EC 1.3.2)
   no enzyme is linked to this step in the database

Genes (3): GME, AT2G25870, GLDH

This is the pathway L-ascorbate biosynthesis II (plants, L-gulose pathway)

Identifier: PWY4FS-11
Pathway class: Ascorbate Biosynthesis
References: PMID 12954627, 18460785, 9620799, 14976233, 12047629

Summary:
Supporting evidence for this pathway in Arabidopsis thaliana col: Enzyme(s) that catalyzes one or more of the key reactions in this pathway were predicted in Arabidopsis thaliana col. Summary from MetaCyc: General Background L-ascorbate (ascorbic acid, vitamin C) is a reducing agent and antioxidant biosynthesized by plants, eukaryotic algae, some bacteria and many, but not all vertebrates.L-ascorbate is an essential vitamin in the diet of humans, non-human primates and certain other vertebrates that cannot biosynthesize it. These species rely on mechanisms for efficient uptake and recycling of this vitamin (see pathway ascorbate recycling (cytosolic)). A deficiency of vitamin C leads to the disorder scurvy. L-ascorbate is used in the pharmaceutical industry for the production of vitamin supplements, cosmetics and therapeutic preparations. It is also used in the food, beverage and animal feed industries. Reviewed in [PMID 16516325, 17222174]. In photosynthesizing plants and eukaryotic algae L-ascorbate has roles in metabolism, electron transport, the cell cycle and responses to pathogens and abiotic stress. When coupled with its redox system, the ascorbate/glutathione cycle, L-ascorbate can effectively regulate cellular hydrogen peroxide levels (see pathway ascorbate glutathione cycle) [PMID 18460785]. Interestingly, Cyanobacteria do not possess any of the known enzymes for ascorbate biosynthesis, and minimize photo-oxidative stress using alternative mechanisms, such as peroxiredoxins, catalases and glutathione peroxidases, suggesting that the use of ascorbate evolved after the endosymbiotic acquisition of a cyanobacterial ancestor by a non-photosynthetic eukaryote [PMID 23109712, 25768426]. Ascorbate Biosynthesis in Plants Four different pathways for the biosynthesis of L-ascorbate have been described in plants. • The first plant pathway was suggested in 1998 by Wheeler et al [PMID 9620799]. The pathway starts from GDP-α-D-mannose and proceeds via the key intermediates L-galactopyranose and L-galactono-1,4-lactone (see L-ascorbate biosynthesis I (plants, L-galactose pathway)). • A second pathway, known as the L-gulose pathway, also starts with GDP-α-D-mannose. However, that pathway proceeds via the key intermediates L-gulopyranose and L-gulono-1,4-lactone [PMID 12954627] (see L-ascorbate biosynthesis II (plants, L-gulose pathway)). • A third pathway was described from Fragaria x ananassa (strawberry). In that pathway L-ascorbate is formed from L-galactono-1,4-lactone, as in the first pathway. However, the pathway starts from D-galacturonate, and proceeds via L-galactonate [PMID 13363799, 12524550]. Tracer and feeding studies have also shown conversion of 6-O-methyl-β-D-galacturonate to L-ascorbate. (see L-ascorbate biosynthesis VII (plants, D-galacturonate pathway)). • A fourth pathway suggested that myo-inositol can also be channeled towards the production of L-ascorbate via EC 1.13.99.1, based on the effect of overexpressing the MIOX4 gene. According to that proposal, D-glucuronate is reduced to L-gulonate, which is converted to L-ascorbate via L-gulono-1,4-lactone [PMID 14976233] (see L-ascorbate biosynthesis VI (plants, myo-inositol pathway)). About This Pathway EC 5.1.3.18, converts GDP-α-D-mannose not only to GDP-β-L-galactose, an intermediate in the L-galactose pathway, but also to GDP-β-L-gulose [PMID 12954627]. This finding prompted the proposal of the L-gulose pathway. Furthermore, feeding Arabidopsis cells with L-gulose or L-gulono-1,4-lactone increased ascorbate level, supporting the existence of the L-gulose route. Initially, an argument against the existence of the gulose pathway was the lack of enzymes dedicated to catalyze the last two steps. The L-galactose dehydrogenase purified from pea was shown active with L-gulose, although the enzyme's substrate specificity with L-gulose (Km= 3.7 mM) was very low compared with its preferred substrate L-galactose (Km= 0.43 mM) [PMID 12047629]. The activity of EC 1.3.2.M1, was reported in potato tubers, in both the mitochondrial and cytosolic cell fractions [PMID 12954627]. Further support was obtained with the characterization of AT5G11540.1 and AT2G46740.1, which showed that they are specific for L-gulono-1,4-lactone [PMID 20622436, 30112455].
